Relations of Homo sapiens REG1A in Comparative Toxicogenomics Database, through Pathway Commons

REG1A is affected by aflatoxin B1 [PMID 27153756]; benzo[a]pyrene [PMID 27901495]; butanal [PMID 26079696, 30002397]; heptanal [PMID 30002397]; hexanal [PMID 30002397]; hydralazine [PMID 17183730]; nonanal [PMID 30002397]; octanal [PMID 30002397]; pentanal [PMID 30002397]; propanal [PMID 30002397]; sulindac sulfide [PMID 16184548]; tetrathiomolybdate(2-) [PMID 37290678]; valproic acid [PMID 17183730, 29154799].